References for The Itraconazole/DMSO Pore-forming Complex (It/DM-P) Family (TC 1.D.141)

Kasparyan, G., C. Poojari, T. Róg, and J.S. Hub. (2020). Cooperative Effects of an Antifungal Moiety and DMSO on Pore Formation over Lipid Membranes Revealed by Free Energy Calculations. J Phys Chem B. [Epub: Ahead of Print]